NADC
Organism: Homo sapiens
Source: UniProt family, subfamily

Members (5):
SLC13A1, SLC13A2, SLC13A3, SLC13A4, SLC13A5